Reaction: dCDP (MNXM411) [side 1] + dADP (MNXM735047) [side 2] = dCDP (MNXM411) [side 2] + dADP (MNXM735047) [side 1]
Mass and charge balanced. Transport between compartments.

The same reaction in each source database:
- BiGG: DCDP C9H12N3O10P2 [cytosol] + DADP C10H12N5O9P2 [mitochondrion] = DADP C10H12N5O9P2 [cytosol] + DCDP C9H12N3O10P2 [mitochondrion]
- BiGG: DADP C10H12N5O9P2 [cytosol] + DCDP C9H12N3O10P2 [mitochondrion] = DCDP C9H12N3O10P2 [cytosol] + DADP C10H12N5O9P2 [mitochondrion]
- VMH: dADP [cytosol] + dCDP [mitochondrion] => dCDP [cytosol] + dADP [mitochondrion]
- VMH: dCDP [cytosol] + dADP [mitochondrion] => dADP [cytosol] + dCDP [mitochondrion]

Names: DADP transport via dCDP antiport; DCDP transport via dADP antiport

Source identifiers: BiGG DNDPt10m, BiGG DNDPt29m, VMH DNDPt10m, VMH DNDPt29m
MetaNetX MNXR97628
